Subunit: AKT1
Organism: Homo sapiens

Complexes listed under this subunit:
AKT1 x2 [PDB; PDB:8jow, PDB:8zpu, PDB:3ocb]
AKT1-NQO2 complex: NQO2, AKT1 [CORUM; PMID 24968355]
YBX1-AKT1 complex: AKT1, YBX1 [CORUM, Compleat; PMID 15806160]
AR-AKT-APPL complex: AR, AKT1, APPL1 [CORUM, Compleat; PMID 12621049]
TCL1(trimer)-AKT1 complex: AKT1, TCL1A [CORUM, Compleat; PMID 10983986]